# 1',2'-Dihydro-gamma-carotene
KEGG compound C15907

[Properties]
- Formula: C40H58
- Exact mass: 538.4539
- Mol weight: 538.89

[Reactions]
- gamma-Carotene <=> 1',2'-Dihydro-gamma-carotene (R07540)

[Classification]
- Lipids > PR  Prenol lipids > PR01 Isoprenoids > PR0107 C40 isoprenoids (tetraterpenes)

[Cross-references]
- PubChem: 47205226
- ChEBI: 80166
- LIPIDMAPS: LMPR01070162
- KNApSAcK: C00022806
- NIKKAJI: J890.618A
